MNXR152778: N-acetylmuramate transport via PEP:Pyr PTS (periplasm)

Reaction: N-acetyl-beta-D-muramate 6-phosphate (MNXM1104008) [side 1] + pyruvate (MNXM23) [side 1] = N-acetyl-D-muramate (MNXM732758) [side 2] + phosphoenolpyruvate (MNXM73) [side 1]
Mass and charge balanced. Transport between compartments.
Compounds:
- N-acetyl-beta-D-muramate 6-phosphate (MNXM1104008; chebi:58721), C11H17NO11P, charge -3, SMILES CC(=O)N[C@@H]1[C@@H](O[C@H](C)C(=O)[O-])[C@H](O)[C@@H](COP(=O)([O-])[O-])O[C@H]1O
- pyruvate (MNXM23; chebi:15361), C3H3O3, charge -1, SMILES CC(=O)C(=O)[O-]
- N-acetyl-D-muramate (MNXM732758; chebi:28881), C11H18NO8, charge -1, SMILES CC(=O)N[C@H]1C(O)O[C@H](CO)[C@@H](O)[C@@H]1O[C@H](C)C(=O)[O-]
- phosphoenolpyruvate (MNXM73; chebi:58702), C3H2O6P, charge -3, SMILES C=C(OP(=O)([O-])[O-])C(=O)[O-]

The same reaction in each source database:
- ModelSEED rxn08048 (N-acetylmuramate transport via PEP:Pyr PTS (periplasm); ACMUMptspp; N-acetylmuramate transport via PEP:Pyr PTS): Phosphoenolpyruvate [inside] + N-Acetylmuramate [outside] = Pyruvate [inside] + MurNAc 6-phosphate [inside]
- ModelSEED rxn25991 (RXN0-17.cp): Phosphoenolpyruvate [inside] + N-Acetylmuramate [outside] = Pyruvate [inside] + N-Acetyl-beta-muramate 6-phosphate [inside]
